Pathway: 1-deoxy-D-xylulose 5-phosphate biosynthesis
Organism: Nostoc sp. (strain PCC 7120 / SAG 25.82 / UTEX 2576)

Class: Metabolic intermediate biosynthesis

Sub-pathway: 1-deoxy-D-xylulose 5-phosphate from D-glyceraldehyde 3-phosphate and pyruvate
Step 1 of 1: 1-deoxy-D-xylulose-5-phosphate synthase, gene dxs (alr0599), UniProt Q8YZ80, EC 2.2.1.7
  D-glyceraldehyde 3-phosphate + pyruvate + H(+) = 1-deoxy-D-xylulose 5-phosphate + CO2 [RHEA:12605]
  Cofactors: Mg(2+), thiamine diphosphate
  Evidence for the pathway: by sequence model
